SERPINF2 (Homo sapiens): relations recorded in Comparative Toxicogenomics Database
This database curates links between chemicals and genes. Its gene-to-gene pairs are inferred by rule, often only because both genes are linked to the same chemical, so the cited papers may not show a direct effect.

SERPINF2 has its state changed by ATOX1 [PMID 23896426, 32278528]; ATP7A [PMID 11350187, 14985339, 15467011, 15923132, 21336677, 23345593 and 5 more]; ATP7B [PMID 16549536, 23896426, 24368744, 24522273, 32278528]; CLDN3 [PMID 23053666, 23896426]; CLDN4 [PMID 23053666, 23896426]; MTHFR [PMID 23896426, 24583748]; SCO1 [PMID 21563821, 23896426]; SCO2 [PMID 21563821, 23345593, 23896426]; SELENBP1 [PMID 23720494, 23896426]; SLC31A1 [PMID 23896426, 25594011, 32278528]; SLC31A2 [PMID 23896426, 24522273]; SLC8A1 [PMID 10329968, 23896426]; SMIM1 [PMID 23720494, 23896426].
SERPINF2 is affected by 1-naphthyl isothiocyanate [PMID 27344345]; 17beta-estradiol [PMID 20106945]; Arsenic Trioxide [PMID 11775254]; CGP 52608 [PMID 28238834]; Copper; O-methyleugenol [PMID 32234424]; S-(1,2-dichlorovinyl)-L-cysteine [PMID 35811015]; aflatoxin B1 [PMID 20106945, 27153756]; all-trans-retinoic acid [PMID 11775254]; aristolochic acid A [PMID 33212167]; atrazine [PMID 18585445]; benzo[a]pyrene [PMID 19770486, 27901495, 30157460, 32234424]; bisphenol A [PMID 30903817, 31715268, 33376534]; cisplatin [PMID 27392435]; copper(II) sulfate [PMID 19549813]; cyclosporin A [PMID 20106945, 25562108, 27344345]; iron dichloride [PMID 35984750]; lead(0) [PMID 19921347]; lipopolysaccharide [PMID 35811015]; nickel atom; nitrogen oxide [PMID 34941772]; paracetamol [PMID 29067470]; perfluorodecanoic acid [PMID 23567314]; perfluorododecanoic acid [PMID 23567314]; quercetin [PMID 21632981].
SERPINF2 is affected by silicon dioxide [PMID 25895662]; sodium arsenite [PMID 29301061, 37682722]; tamoxifen [PMID 8200368]; triclosan [PMID 30510588]; troglitazone [PMID 25572481]; valproic acid [PMID 29154799]; zoledronic acid [PMID 24714768].
SERPINF2 is in a complex with RORA.